NAT2
Organism: Homo sapiens
Identifier: P11245
Protein name: Arylamine N-acetyltransferase 2

Regulation collected from pathway and interaction resources:
- NR3C1 (Glucocorticoid receptor) induces transcription of NAT2 [ExTRI, NTNU.Curated; PMID 22644701]
- Small molecules without a cited paper, each acts on NAT2: 148124, 36314, 5426, 60838 [CancerDrugsDB]
- Binding partners, no direction known: NAA10 [HPRD, SPIKE; PMID 12888564]

Intercellular roles and location: intracellular, transmembrane, transmembrane predicted